Mesp1 (MGI:MGI:107785)
GO-CAM causal activity model. Organism: Mus musculus.

Annotated activities:
- Mesp1 acts causally upstream of or within heart morphogenesis [PMID 10393122]
- Mesp1 acts causally upstream of or within cardioblast migration (occurs in cardiogenic plate) [PMID 10393122]
- Mesp1 acts causally upstream of or within signal transduction involved in regulation of gene expression [PMID 18462699]
- Mesp1 acts causally upstream of or within mesodermal cell migration (occurs in embryo mesoderm; results in movement of mesodermal cell) [PMID 10393122]